Voltage oscillations in the barnacle giant muscle fiber (CellML model, repository ModelEngineering/ExplorerSB)

Publication: PMID 7260316

This CellML model represents the complete model (equations 1 and 2) with parameters values taken from the legend of figure 6. The model runs in both OpenCell and COR, and the units are consistent, however it does not replicate the published results (figure 6).
ABSTRACT: Barnacle muscle fibers subjected to constant current stimulation produce a variety of types of oscillatory behavior when the internal medium contains the Ca++ chelator EGTA. Oscillations are abolished if Ca++ is removed from the external medium, or if the K+ conductance is blocked. Available voltage-clamp data indicate that the cell's active conductance systems are exceptionally simple. Given the complexity of barnacle fiber voltage behavior, this seems paradoxical. This paper presents an analysis of the possible modes of behavior available to a system of two noninactivating conductance mechanisms, and indicates a good correspondence to the types of behavior exhibited by barnacle fiber. The differential equations of a simple equivalent circuit for the fiber are dealt with by means of some of the mathematical techniques of nonlinear mechanics. General features of the system are (a) a propensity to produce damped or sustained oscillations over a rather broad parameter range, and (b) considerable latitude in the shape of the oscillatory potentials. It is concluded that for cells subject to changeable parameters (either from cell to cell or with time during cellular activity), a system dominated by two noninactivating conductances can exhibit varied oscillatory and bistable behavior.
The original paper reference is cited below:
Voltage oscillations in the barnacle giant muscle fiber, Morris C and Lecar H, 1981, Biophysical Journal, 35, 193-213. PubMed ID: 7260316

Component V
  values: V = -50 millivolt, C = 20 microF per cm2, i_app = 540 microA per cm2
  d(V)/dtime = (i_app - (i_L + i_Ca + i_K)) / C
Component i_L
  values: g_L = 2 milliS per cm2, E_L = -50 millivolt
  i_L = g_L * (V - E_L)
Component i_Ca
  values: E_Ca = 100 millivolt, g_Ca = 4 milliS per cm2
  i_Ca = g_Ca * m * (V - E_Ca)
Component i_Ca_m_gate
  values: m = 0.1, lambda_m_bar = 1 per millisecond, V1 = 0 millivolt, V2 = 15 millivolt
  m_infinity = 0.5 * (1 + tanh((V - V1) / V2))
  lambda_m = lambda_m_bar * cosh((V - V1) / (2 * V2))
  d(m)/dtime = lambda_m * (m_infinity - m)
Component i_K
  values: E_K = -70 millivolt, g_K = 8 milliS per cm2
  i_K = g_K * n * (V - E_K)
Component i_K_n_gate
  values: n = 0.1, lambda_n_bar = 0.1 per millisecond, V3 = 10 millivolt, V4 = 10 millivolt
  n_infinity = 0.5 * (1 + tanh((V - V3) / V4))
  lambda_n = lambda_n_bar * cosh((V - V3) / (2 * V4))
  d(n)/dtime = lambda_n * (n_infinity - n)